Metabolic features of hPSCs
Metabolism of human pluripotent stem cells and differentiated cells for regenerative therapy: a focus on cardiomyocytes. Sho Tanosaki, et al. Inflamm Regen. 2021;41:5. PMC7852150, F1

Metabolic features of hPSCs. hPSCs consume glucose for glycolysis, nucleotide synthesis, nonessential amino acid synthesis, and hexosamine biosynthesis. The hexosamine pathway produces UDP-GlcNAc, which serves as a substrate for protein O-GlcNAcylation. The entry of pyruvate into the TCA cycle is inhibited by reduced activity of PDH by PDK. Pyruvate is reduced to lactate to replenish nicotinamide adenine dinucleotide (NAD+) to maintain glycolytic activity. Pyruvate, which enters the mitochondrial matrix, is converted to acetyl-CoA and is utilized for citrate production. In hPSCs, the TCA cycle enzyme aconitase 2 is downregulated and conversion into αKG is limited. Citrate transported to the cytosol is converted back to acetyl-CoA, which is used for histone acetylation, de novo fatty acid synthesis, and hexosamine biosynthetic pathway. Fatty acids are utilized for various complex lipids, including glycosphingolipids. To replenish the latter part of the TCA cycle (i.e., αKG to oxaloacetate), hPSCs consume glutamine. Glutamine also plays a key role in glutathione synthesis, the hexosamine biosynthetic pathway, and the serine synthesis pathway. α-KG is required for histone and DNA demethylation. mPSCs consume threonine to produce SAM, but because threonine dehydrogenase is a pseudogene in hPSCs, hPSCs consume methionine to produce SAM. SAM is used for histone methylation. αKG, α-ketoglutarate; ACO2, aconitase 2; F6P, fructose 6-phosphate; FASN, fatty acid synthase; G6P, glucose 6-phosphate; Gln, glutamine; Glu, glutamate; Glucosamine-6-P, glucosamine-6-phosphate; Gly, glycine; GSH, glutathione; hCys, homocysteine; LDH, lactate dehydrogenase; Met, methionine; meTHF, 5,10-methylenetetrahydrofolate; mTHF, 5-methyltetrahydrofolate; PDH, pyruvate dehydrogenase; PDK, pyruvate dehydrogenase kinase; PKM2, pyruvate kinase M2; PSAT1, phosphoserine aminotransferase 1; R5P, ribose 5-phosphate; SAH, S-adenosyl homocysteine; SAM, S-adenosyl methionine; Ser, serine; TCA cycle, tricarboxylic acid cycle; THF, tetrahydrofolic acid; UDP-GlcNAc, uridine diphosphate N-acetylglucosamine

Automatic matches of the figure's words to Homo sapiens gene names (unchecked): PSAT1, FASN, ACO2
